OptFlux repository model Arabidopsis_core_model: phenylalanine synthesis
Organism: Arabidopsis thaliana
1 reaction and 6 genes.

1. AGN dehydratase, EC 4.2.1.91
   H+, proton + Arogenate → H2O, water + CO2, carbon dioxide + Phenylalanine  (chloroplast)
   Genes: ADT6 or ADT2 or ADT1 or PD1 or ADT4 or ADT5

Genes: ADT6, ADT2, ADT1, PD1, ADT4, ADT5